7-Deoxypancratistatin
KEGG compound C12255

Properties
- Formula: C14H15NO7
- Exact mass: 309.0849
- Mol weight: 309.27

Cross-references
- PubChem: 14400
- ChEBI: 31142
- J-GLOBAL: J689.319H
